HMGN4: innate immunity interactions
Curated in InnateDB. Organism: Homo sapiens.

- HMGN4 interacts with UBB (physical association). deubiquitinase assay, T cell, T-lymphocyte cell line, PMID 24816145